FABP6 (fatty acid binding protein 6, ileal)
Signalling relations curated in SPIKE. Organism: Homo sapiens.

- Interacts with: F2R (IP) [PMID 16189514]